One subsystem of iMM904, a genome-scale metabolic model of Saccharomyces cerevisiae S288C: 2 reactions and 4 genes.

1. S-Formylglutathione hydralase, EC 3.1.2.12
   S-Formylglutathione + H2O <=> Formate + Reduced glutathione + H+  (cytosol)
   Genes: YJL068C

2. Formate dehydrogenase, EC 1.2.1.2
   Formate + NAD+ => CO2 + NADH  (cytosol)
   Genes: FDH1 or FDH2 or YPL276W

Subsystem: Methane Metabolism